# FOXA1
Organism: Homo sapiens
Identifier: P55317
Protein name: Hepatocyte nuclear factor 3-alpha

Regulation collected from pathway and interaction resources:
1. ABL1 (Tyrosine-protein kinase ABL1) acts on FOXA1 [PhosphoSite; PMID 27883218]
2. RARA (Retinoic acid receptor alpha) acts on FOXA1 [SPIKE; PMID 16081280]
3. SMAD3 (SMAD family member 3) inhibits FOXA1 [SIGNOR; PMID 18003659]
4. Signalling regulators without a cited paper, each activates FOXA1: ESR1, FOXA2 [Wang]
5. Signalling regulators without a cited paper, each inhibits FOXA1: INS, PA2G4 [Wang]
6. TFAP2A (Transcription factor AP-2-alpha) induces transcription of FOXA1 [ARACNe-GTEx, ExTRI, IntAct, NTNU.Curated, TRRUST, DoRothEA confidence A; PMID 22577344, 24835590]
7. AR (Androgen receptor) induces transcription of FOXA1 [RegNetwork, TRED, TRRUST, DoRothEA confidence A; PMID 12750453]
8. CEBPB (CCAAT/enhancer-binding protein beta) induces transcription of FOXA1 [ExTRI, NTNU.Curated; PMID 21167261]
9. CEBPG (CCAAT/enhancer-binding protein gamma) induces transcription of FOXA1 [ExTRI, NTNU.Curated; PMID 21167261]
10. CREB1 (Cyclic AMP-responsive element-binding protein 1) induces transcription of FOXA1 [ExTRI, NTNU.Curated, TRRUST, DoRothEA confidence D; PMID 22577344]
11. ELF5 (ETS-related transcription factor Elf-5) induces transcription of FOXA1 [ExTRI, NTNU.Curated; PMID 23300383]
12. FOS (Protein c-Fos) induces transcription of FOXA1 [HOCOMOCO, PAZAR, TRRUST, DoRothEA confidence A; PMID 22577344]
13. FOXD3 (Forkhead box protein D3) induces transcription of FOXA1 [ExTRI, NTNU.Curated; PMID 11891324]
14. GATA3 (Trans-acting T-cell-specific transcription factor GATA-3) induces transcription of FOXA1 [ExTRI, NTNU.Curated, PAZAR, DoRothEA confidence D; PMID 24802759]
15. KDM5B (Lysine-specific demethylase 5B) induces transcription of FOXA1 [ExTRI, NTNU.Curated, ReMap, DoRothEA confidence D; PMID 24802759]
16. KLF5 (Krueppel-like factor 5) represses transcription of FOXA1 [ExTRI, NTNU.Curated; PMID 23266329]
17. POU5F1 (POU domain, class 5, transcription factor 1) represses transcription of FOXA1 [ExTRI, GEREDB, NTNU.Curated; PMID 11891324]
18. RXRG (Retinoic acid receptor RXR-gamma) induces transcription of FOXA1 [TFactS; PMID 10388516]
19. SNAI2 (Zinc finger protein SNAI2) represses transcription of FOXA1 [ExTRI, NTNU.Curated; PMID 22203039]
20. TFAP2C (Transcription factor AP-2 gamma) induces transcription of FOXA1 [IntAct, PAZAR, DoRothEA confidence A; PMID 24835590]
21. ZNF263 (Zinc finger protein 263) represses transcription of FOXA1 [GOA, PAZAR, DoRothEA confidence D; PMID 19887448]
22. Transcription factors without a cited paper, each represses transcription of FOXA1: SP1 [TFactS]
23. hsa-miR-100 targets the mRNA of FOXA1 [miRTarBase; PMID 32201519]
24. hsa-miR-125b targets the mRNA of FOXA1 [miRTarBase; PMID 32201519]
25. Phosphorylation at Tyr429 by ABL1 [PhosphoSite]
26. Phosphorylation at Tyr464 by ABL1 [PhosphoSite]

Intercellular roles and location: intracellular
SIGNOR pathways: Prostate Cancer
NetPath pathways: Androgen receptor (AR)